cesin A biosynthetic gene cluster from Clostridium estertheticum (MIBiG BGC0002668)

Organism: Clostridium estertheticum (NCBI taxon 238834)
Biosynthetic class: ribosomal, RiPP
Locus: JAIFTG010000035.1, positions 1-12751
Annotation: completeness unknown, quality questionable.

Compounds
cesin A

Genes, in cluster order
K1726_23300 (MBX4267527.1; 44 aa, + strand): gallidermin/nisin family lantibiotic. predicted role: biosynthetic, additional; domains TIGR03731
K1726_23305 (MBX4267528.1; 44 aa, + strand): gallidermin/nisin family lantibiotic. predicted role: biosynthetic, additional; domains TIGR03731
K1726_23310 (MBX4267529.1; 44 aa, + strand): gallidermin/nisin family lantibiotic. predicted role: biosynthetic, additional; domains TIGR03731
K1726_23315 (MBX4267530.1; 44 aa, + strand): gallidermin/nisin family lantibiotic. predicted role: biosynthetic, additional; domains TIGR03731
K1726_23320 (MBX4267531.1; 44 aa, + strand): gallidermin/nisin family lantibiotic. predicted role: biosynthetic, additional; domains TIGR03731
K1726_23325 (MBX4267532.1; 1047 aa, + strand): lantibiotic dehydratase. predicted role: biosynthetic; domains Lant_dehydr_N, Lanthipeptide_LanB_RRE, Lant_dehydr_C
K1726_23330 (MBX4267533.1; 599 aa, + strand): ABC transporter ATP-binding protein/permease. predicted role: transport
K1726_23335 (MBX4267534.1; 438 aa, + strand): lanthionine synthetase C family protein. predicted role: biosynthetic; domains LANC_like
K1726_23340 (MBX4267535.1; 693 aa, + strand): immune inhibitor A
K1726_23345 (MBX4267536.1; 235 aa, + strand): lantibiotic protection ABC transporter ATP-binding protein. predicted role: transport
K1726_23350 (MBX4267537.1; 241 aa, + strand): lantibiotic immunity ABC transporter MutE/EpiE family permease subunit
K1726_23355 (MBX4267538.1; 247 aa, + strand): lantibiotic immunity ABC transporter MutG family permease subunit
K1726_23360 (MBX4267539.1; 169 aa, + strand): NisI/SpaI family lantibiotic immunity lipoprotein

References: PMID 35095812, doi:10.3389/fmicb.2021.801467